RAB25 (RAB25, member RAS oncogene family)
Signalling relations curated in SPIKE. Organism: Homo sapiens.

Member of: Rab GTPases (family)
Interacts with: MYO5B (IP) [PMID 16713569]; PKIG (Y2H) [PMID 17145710, 17353931]; D2HGDH (IP) [PMID 17353931]; KPTN (IP) [PMID 17353931]; AP2S1 (IP) [PMID 17353931]; RAB25 (IP) [PMID 17353931]; RAB25 (IP) [PMID 17353931]